# Melitten
KEGG compound C11198
Also called: Melittin

## Properties
  Formula: C131H229N39O31
  Exact mass: 2844.7542
  Mol weight: 2846.4627
  Sequence: Gly Ile Gly Ala Val Leu Lys Val Leu Thr Thr Gly Leu Pro Ala Leu Ile Ser Trp Ile Lys Arg Lys Arg Gln Gln-NH2
  Type: Peptide
  Organism: Apis mellifera [AME:406130]

## Pathways
  Cationic antimicrobial peptide (CAMP) resistance (map01503)

## Classification
  Natural toxins > Venoms > Bee venoms > Peptides

## Cross-references
  CAS: 20449-79-0
  PubChem: 13379
  ChEBI: 6736
  NIKKAJI: J390.575F J831.308C
